# UDP-2-acetamido-4-dehydro-2,6-dideoxyglucose + L-Glutamate <=> UDP-2-acetamido-4-amino-2,4,6-trideoxy-D-galactose + 2-Oxoglutarate
KEGG reaction R13442

## Equation
UDP-2-acetamido-4-dehydro-2,6-dideoxyglucose + L-Glutamate <=> UDP-2-acetamido-4-amino-2,4,6-trideoxy-D-galactose + 2-Oxoglutarate

## Compounds
- L-Glutamate (C00025, C5H9NO4)
- 2-Oxoglutarate (C00026, C5H6O5)
- UDP-2-acetamido-4-dehydro-2,6-dideoxyglucose (C04613, C17H25N3O16P2)
- UDP-2-acetamido-4-amino-2,4,6-trideoxy-D-galactose (C22575, C17H28N4O15P2)

## Substrate-product pairs
- UDP-2-acetamido-4-dehydro-2,6-dideoxyglucose / UDP-2-acetamido-4-amino-2,4,6-trideoxy-D-galactose (RC00781)

## Pathways
- Biosynthesis of various nucleotide sugars (map00541)
- Metabolic pathways (map01100)
- Biosynthesis of nucleotide sugars (map01250)

## Modules
- UDP-yelosamine biosynthesis, UDP-GlcNAc => UDP-yelosamine (M01033)
- UDP-D-FucNAc4N biosynthesis, UDP-GlcNAc => UDP-D-FucNAc4N (M01037)

## Enzymes
- (EC 2.6.1.-)

## Orthologs
- UDP-4-amino-4,6-dideoxy-N-acetyl-beta-L-altrosamine / UDP-2-acetamido-4-dehydro-2,6-dideoxyglucose transaminase (aatB, pat, K25626)

## Comment
- Same as: R12906

## References
- Hwang S et al. The biosynthesis of UDP-d-FucNAc-4N-(2)-oxoglutarate (UDP-Yelosamine) in Bacillus cereus ATCC 14579: Pat and Pyl, an aminotransferase and an ATP-dependent Grasp protein that ligates 2-oxoglutarate to UDP-4-amino-sugars. J Biol Chem 289:35620-32 (2014) PMID:25368324
